D-methionine + acetyl-CoA = N-acetyl-D-methionine + CoA + H(+)
Rhea reaction RHEA:87255

Left side:
- D-methionine [D-methionine zwitterion]: CHEBI:57932; formula C5H11NO2S, charge 0; SMILES CSCC[C@@H]([NH3+])C(=O)[O-]
- acetyl-CoA [acetyl-CoA(4−)]: CHEBI:57288; formula C23H34N7O17P3S, charge -4; SMILES CC(=O)SCCNC(=O)CCNC(=O)[C@H](O)C(C)(C)COP(=O)([O-])OP(=O)([O-])OC[C@H]1O[C@@H](n2cnc3c(N)ncnc32)[C@H](O)[C@@H]1OP(=O)([O-])[O-]
Right side:
- N-acetyl-D-methionine [N-acetyl-D-methionine(1−)]: CHEBI:85220; formula C7H12NO3S, charge -1; SMILES CSCC[C@@H](NC(C)=O)C(=O)[O-]
- CoA [coenzyme A(4−)]: CHEBI:57287; formula C21H32N7O16P3S, charge -4; SMILES CC(C)(COP(=O)([O-])OP(=O)([O-])OC[C@H]1O[C@@H](n2cnc3c(N)ncnc32)[C@H](O)[C@@H]1OP(=O)([O-])[O-])[C@@H](O)C(=O)NCCC(=O)NCCS
- H(+) [hydron]: CHEBI:15378; formula H, charge 1; SMILES [H+]
Reaction SMILES (left to right): CSCC[C@@H]([NH3+])C(=O)[O-].CC(=O)SCCNC(=O)CCNC(=O)[C@H](O)C(C)(C)COP(=O)([O-])OP(=O)([O-])OC[C@H]1O[C@@H](N2C=NC3=C2N=CN=C3N)[C@H](O)[C@@H]1OP(=O)([O-])[O-]>>CSCC[C@@H](NC(C)=O)C(=O)[O-].CC(C)(COP(=O)([O-])OP(=O)([O-])OC[C@H]1O[C@@H](N2C=NC3=C2N=CN=C3N)[C@H](O)[C@@H]1OP(=O)([O-])[O-])[C@@H](O)C(=O)NCCC(=O)NCCS.[H+]
Status: approved, chemically balanced.
Specific form of: a D-alpha-amino acid + acetyl-CoA = an N-acetyl-D-amino acid + CoA + H(+) (RHEA:20704)

Enzymes curated in Swiss-Prot (1 proteins, 1 organisms):
- Saccharomyces cerevisiae (strain ATCC 204508 / S288c) (Baker's yeast): HPA3, D-amino-acid N-acetyltransferase HPA3 (P39979; experimental; PMID:15375647, PMID:5847960)

Literature: PMID:15375647
